Value of miRNAs in the prognosis of obese patients receiving bariatric surgery
The value of miRNAs in the prognosis of obese patients receiving bariatric surgery. Jiachen Liu, et al. Am J Transl Res. 2021;13(4):1905-1914. PMC8129370, F3

Important miRNAs associated with vascular endothelial cells and vascular smooth muscle cells. In vascular endothelial cells, miR-122 upregulates AMPK phosphorylation and inhibits the AMPK signaling pathway, thus reducing the production of vascular endothelial active substances. The high expression of miR-112 and ADAM17 leads to an increase in LDL. In vascular smooth muscle cells, miR-221 inhibits the transcription and translation of eNOS, resulting in a NO deficiency that fails to maintain the function of vascular endothelial cells. miR-448 inhibits the expression of the SIRT1 gene, reducing the activity of FOXO3a and FOXO4 which damaging the function of vascular smooth muscle cells. miR-21 inhibits the apoptosis of vascular smooth muscle cells.

Possible Homo sapiens genes, matched automatically to the figure's text: MIR448, ADAM17, FOXO3
